MROCKI (Homo sapiens): relations recorded in Comparative Toxicogenomics Database

MROCKI is affected by N,N-diethyl-m-toluamide [PMID 28991164]; S-(1,2-dichlorovinyl)-L-cysteine [PMID 35811015]; aristolochic acid A [PMID 33212167]; fipronil [PMID 28991164]; lipopolysaccharide [PMID 35811015]; perfluorononanoic acid [PMID 32588087].